Curated chemical-gene interactions, Comparative Toxicogenomics Database (part 5 of 7)
Organism: Mus musculus

- [the compound co-treated with Cholesterol, Dietary co-treated with Dietary Sucrose co-treated with Fructose co-treated with Glucose] results in decreased expression of MSH4 mRNA (PMID 37567420)
- [the compound co-treated with Cholesterol, Dietary co-treated with Dietary Sucrose co-treated with Fructose co-treated with Glucose co-treated with Glyphosate] results in increased expression of MSR1 mRNA (PMID 37567420)
- [the compound co-treated with Cholesterol, Dietary co-treated with Dietary Sucrose co-treated with Fructose co-treated with Glucose co-treated with 2,4-Dichlorophenoxyacetic Acid] results in increased expression of MTHFD2 mRNA (PMID 37567420)
- [the compound co-treated with Cholesterol, Dietary co-treated with Dietary Sucrose co-treated with Fructose co-treated with Glucose] results in decreased expression of MUC16 mRNA (PMID 37567420)
- [the compound co-treated with Cholesterol, Dietary co-treated with Dietary Sucrose co-treated with Fructose co-treated with Glucose co-treated with Herbicides] results in increased expression of MUC19 mRNA (PMID 37567420)
- [the compound co-treated with Cholesterol, Dietary co-treated with Dietary Sucrose co-treated with Fructose co-treated with Glucose] results in increased expression of MUCL2 mRNA (PMID 37567420)
- [the compound co-treated with Cholesterol, Dietary co-treated with Dietary Sucrose co-treated with Fructose co-treated with Glucose co-treated with Glyphosate] results in increased expression of MX1 mRNA (PMID 37567420)
- [the compound co-treated with Cholesterol, Dietary co-treated with Dietary Sucrose co-treated with Fructose co-treated with Glucose co-treated with Glyphosate] results in increased expression of MX2 mRNA (PMID 37567420)
- [the compound co-treated with Cholesterol, Dietary co-treated with Dietary Sucrose co-treated with Fructose co-treated with Glucose] results in decreased expression of MYH1 mRNA (PMID 37567420)
- [the compound co-treated with Cholesterol, Dietary co-treated with Dietary Sucrose co-treated with Fructose co-treated with Glucose] results in increased expression of MYH15 mRNA (PMID 37567420)
- [the compound co-treated with Cholesterol, Dietary co-treated with Dietary Sucrose co-treated with Fructose co-treated with Glucose] results in decreased expression of MYO5A mRNA (PMID 37567420)
- [the compound co-treated with Cholesterol, Dietary co-treated with Dietary Sucrose co-treated with Fructose co-treated with Glucose] results in decreased expression of MYOM3 mRNA (PMID 37567420)
- [the compound co-treated with Cholesterol, Dietary co-treated with Dietary Sucrose co-treated with Fructose co-treated with Glucose co-treated with Herbicides] results in increased expression of NAIP3-PS1 mRNA (PMID 37567420)
- [the compound co-treated with Cholesterol, Dietary co-treated with Dietary Sucrose co-treated with Fructose co-treated with Glucose] results in decreased expression of NALCN mRNA (PMID 37567420)
- [the compound co-treated with Cholesterol, Dietary co-treated with Dietary Sucrose co-treated with Fructose co-treated with Glucose co-treated with 2,4-Dichlorophenoxyacetic Acid] results in decreased expression of NANP mRNA (PMID 37567420)
- [the compound co-treated with Cholesterol, Dietary co-treated with Dietary Sucrose co-treated with Fructose co-treated with Glucose co-treated with Glyphosate] results in increased expression of NCAPG mRNA (PMID 37567420)
- [the compound co-treated with Cholesterol, Dietary co-treated with Dietary Sucrose co-treated with Fructose co-treated with Glucose co-treated with Glyphosate] results in increased expression of NCF1 mRNA (PMID 37567420)
- [the compound co-treated with Cholesterol, Dietary co-treated with Dietary Sucrose co-treated with Fructose co-treated with Glucose] results in increased expression of NCF4 mRNA (PMID 37567420)
- [the compound co-treated with Cholesterol, Dietary co-treated with Dietary Sucrose co-treated with Fructose co-treated with Glucose co-treated with Glyphosate] results in increased expression of NCR1 mRNA (PMID 37567420)
- [the compound co-treated with Cholesterol, Dietary co-treated with Dietary Sucrose co-treated with Fructose co-treated with Glucose] results in decreased expression of NEK2 mRNA (PMID 37567420)
- [the compound co-treated with Cholesterol, Dietary co-treated with Dietary Sucrose co-treated with Fructose co-treated with Glucose co-treated with Glyphosate] results in increased expression of NFE2 mRNA (PMID 37567420)
- [the compound co-treated with Cholesterol, Dietary co-treated with Dietary Sucrose co-treated with Fructose co-treated with Glucose co-treated with Glyphosate] results in increased expression of NFKBID mRNA (PMID 37567420)
- [the compound co-treated with Cholesterol, Dietary co-treated with Dietary Sucrose co-treated with Fructose co-treated with Glucose co-treated with Glyphosate] results in increased expression of NKG7 mRNA (PMID 37567420)
- [the compound co-treated with Cholesterol, Dietary co-treated with Dietary Sucrose co-treated with Fructose co-treated with Glucose co-treated with Herbicides] results in increased expression of NKPD1 mRNA (PMID 37567420)
- [the compound co-treated with Cholesterol, Dietary co-treated with Dietary Sucrose co-treated with Fructose co-treated with Glucose co-treated with Glyphosate] results in increased expression of NLRC5 mRNA (PMID 37567420)
- [Ethanol co-treated with High Fructose Corn Syrup co-treated with the compound] results in increased expression of NLRP3 protein (PMID 37054933)
- m-trifluoromethyl-diphenyl diselenide inhibits the reaction [[Ethanol co-treated with High Fructose Corn Syrup co-treated with the compound] results in increased expression of NLRP3 protein] (PMID 37054933)
- [the compound co-treated with Cholesterol, Dietary co-treated with Dietary Sucrose co-treated with Fructose co-treated with Glucose] results in decreased expression of NLRP4F mRNA (PMID 37567420)
- [the compound co-treated with Cholesterol, Dietary co-treated with Dietary Sucrose co-treated with Fructose co-treated with Glucose co-treated with 2,4-Dichlorophenoxyacetic Acid] results in decreased expression of NOBOX mRNA (PMID 37567420)
- [the compound co-treated with Cholesterol, Dietary co-treated with Dietary Sucrose co-treated with Fructose co-treated with Glucose co-treated with Herbicides] results in decreased expression of NOG mRNA (PMID 37567420)
- [Ethanol co-treated with High Fructose Corn Syrup co-treated with the compound] results in increased expression of NOS2 protein (PMID 37054933)
- m-trifluoromethyl-diphenyl diselenide inhibits the reaction [[Ethanol co-treated with High Fructose Corn Syrup co-treated with the compound] results in increased expression of NOS2 protein] (PMID 37054933)
- [the compound co-treated with Cholesterol, Dietary co-treated with Dietary Sucrose co-treated with Fructose co-treated with Glucose] results in decreased expression of NPY mRNA (PMID 37567420)
- [the compound co-treated with Cholesterol, Dietary co-treated with Dietary Sucrose co-treated with Fructose co-treated with Glucose] results in increased expression of NPY6R mRNA (PMID 37567420)
- [the compound co-treated with Cholesterol, Dietary co-treated with Dietary Sucrose co-treated with Fructose co-treated with Glucose co-treated with 2,4-Dichlorophenoxyacetic Acid] results in increased expression of NRG1 mRNA (PMID 37567420)
- [the compound co-treated with Cholesterol, Dietary co-treated with Dietary Sucrose co-treated with Fructose co-treated with Glucose co-treated with Herbicides] results in decreased expression of NRON mRNA (PMID 37567420)
- [the compound co-treated with Cholesterol, Dietary co-treated with Dietary Sucrose co-treated with Fructose co-treated with Glucose co-treated with 2,4-Dichlorophenoxyacetic Acid] results in increased expression of NT5C1A mRNA (PMID 37567420)
- [the compound co-treated with Cholesterol, Dietary co-treated with Dietary Sucrose co-treated with Fructose co-treated with Glucose] results in decreased expression of NT5DC2 mRNA (PMID 37567420)
- [the compound co-treated with Cholesterol, Dietary co-treated with Dietary Sucrose co-treated with Fructose co-treated with Glucose co-treated with 2,4-Dichlorophenoxyacetic Acid] results in increased expression of NTM mRNA (PMID 37567420)
- [the compound co-treated with Cholesterol, Dietary co-treated with Dietary Sucrose co-treated with Fructose co-treated with Glucose] results in decreased expression of NTM mRNA (PMID 37567420)
- [Ethanol co-treated with High Fructose Corn Syrup co-treated with the compound] results in decreased expression of NTRK2 protein (PMID 37054933)
- m-trifluoromethyl-diphenyl diselenide inhibits the reaction [[Ethanol co-treated with High Fructose Corn Syrup co-treated with the compound] results in decreased expression of NTRK2 protein] (PMID 37054933)
- [the compound co-treated with Cholesterol, Dietary co-treated with Dietary Sucrose co-treated with Fructose co-treated with Glucose] results in decreased expression of NUDT8 mRNA (PMID 37567420)
- [the compound co-treated with Cholesterol, Dietary co-treated with Dietary Sucrose co-treated with Fructose co-treated with Glucose co-treated with Glyphosate] results in increased expression of NUF2 mRNA (PMID 37567420)
- [the compound co-treated with Cholesterol, Dietary co-treated with Dietary Sucrose co-treated with Fructose co-treated with Glucose] results in increased expression of NXNL1 mRNA (PMID 37567420)
- [the compound co-treated with Cholesterol, Dietary co-treated with Dietary Sucrose co-treated with Fructose co-treated with Glucose] results in decreased expression of NXPE3 mRNA (PMID 37567420)
- [the compound co-treated with Cholesterol, Dietary co-treated with Dietary Sucrose co-treated with Fructose co-treated with Glucose co-treated with 2,4-Dichlorophenoxyacetic Acid] results in decreased expression of NXPH4 mRNA (PMID 37567420)
- [the compound co-treated with Cholesterol, Dietary co-treated with Dietary Sucrose co-treated with Fructose co-treated with Glucose co-treated with Glyphosate] results in increased expression of OAS1A mRNA (PMID 37567420)
- [the compound co-treated with Cholesterol, Dietary co-treated with Dietary Sucrose co-treated with Fructose co-treated with Glucose] results in increased expression of OAS1G mRNA (PMID 37567420)
- [the compound co-treated with Cholesterol, Dietary co-treated with Dietary Sucrose co-treated with Fructose co-treated with Glucose] results in increased expression of OAS2 mRNA (PMID 37567420)
- [the compound co-treated with Cholesterol, Dietary co-treated with Dietary Sucrose co-treated with Fructose co-treated with Glucose co-treated with Glyphosate] results in increased expression of OASL1 mRNA (PMID 37567420)
- [the compound co-treated with Cholesterol, Dietary co-treated with Dietary Sucrose co-treated with Fructose co-treated with Glucose co-treated with Glyphosate] results in decreased expression of OBSCN mRNA (PMID 37567420)
- [the compound co-treated with Cholesterol, Dietary co-treated with Dietary Sucrose co-treated with Fructose co-treated with Glucose] results in increased expression of OBSCN mRNA (PMID 37567420)
- [the compound co-treated with Cholesterol, Dietary co-treated with Dietary Sucrose co-treated with Fructose co-treated with Glucose] results in decreased expression of OLFML1 mRNA (PMID 37567420)
- [the compound co-treated with Cholesterol, Dietary co-treated with Dietary Sucrose co-treated with Fructose co-treated with Glucose co-treated with 2,4-Dichlorophenoxyacetic Acid] results in decreased expression of OR2Y1F mRNA (PMID 37567420)
- [the compound co-treated with Cholesterol, Dietary co-treated with Dietary Sucrose co-treated with Fructose co-treated with Glucose] results in increased expression of OTOP1 mRNA (PMID 37567420)
- [the compound co-treated with Cholesterol, Dietary co-treated with Dietary Sucrose co-treated with Fructose co-treated with Glucose] results in increased expression of OVOL3 mRNA (PMID 37567420)
- [the compound co-treated with Cholesterol, Dietary co-treated with Dietary Sucrose co-treated with Fructose co-treated with Glucose] results in decreased expression of P2RX2 mRNA (PMID 37567420)
- [the compound co-treated with Cholesterol, Dietary co-treated with Dietary Sucrose co-treated with Fructose co-treated with Glucose] results in increased expression of P2RY10 mRNA (PMID 37567420)
- [the compound co-treated with Cholesterol, Dietary co-treated with Dietary Sucrose co-treated with Fructose co-treated with Glucose] results in decreased expression of PABPC1L mRNA (PMID 37567420)
- [the compound co-treated with Cholesterol, Dietary co-treated with Dietary Sucrose co-treated with Fructose co-treated with Glucose] results in increased expression of PAPPA2 mRNA (PMID 37567420)
- [the compound co-treated with Cholesterol, Dietary co-treated with Dietary Sucrose co-treated with Fructose co-treated with Glucose co-treated with Glyphosate] results in increased expression of PARP14 mRNA (PMID 37567420)
- [the compound co-treated with Cholesterol, Dietary co-treated with Dietary Sucrose co-treated with Fructose co-treated with Glucose] results in increased expression of PAX5 mRNA (PMID 37567420)
- [the compound co-treated with Cholesterol, Dietary co-treated with Dietary Sucrose co-treated with Fructose co-treated with Glucose co-treated with Glyphosate] results in decreased expression of PAX6 mRNA (PMID 37567420)
- [the compound co-treated with Cholesterol, Dietary co-treated with Dietary Sucrose co-treated with Fructose co-treated with Glucose co-treated with Glyphosate] results in increased expression of PBK mRNA (PMID 37567420)
- [the compound co-treated with Cholesterol, Dietary co-treated with Dietary Sucrose co-treated with Fructose co-treated with Glucose] results in increased expression of PBX4 mRNA (PMID 37567420)
- [the compound co-treated with Cholesterol, Dietary co-treated with Dietary Sucrose co-treated with Fructose co-treated with Glucose co-treated with 2,4-Dichlorophenoxyacetic Acid] results in increased expression of PCDH10 mRNA (PMID 37567420)
- [the compound co-treated with Cholesterol, Dietary co-treated with Dietary Sucrose co-treated with Fructose co-treated with Glucose co-treated with 2,4-Dichlorophenoxyacetic Acid] results in decreased expression of PCDHGA8 mRNA (PMID 37567420)
- [2,4-Dichlorophenoxyacetic Acid co-treated with Glyphosate] promotes the reaction [[the compound co-treated with Cholesterol co-treated with Glucose co-treated with Sucrose co-treated with Fructose] results in decreased expression of PCNA protein] (PMID 37615203)
- [2,4-Dichlorophenoxyacetic Acid co-treated with the compound co-treated with Cholesterol co-treated with Glucose co-treated with Sucrose co-treated with Fructose] results in decreased expression of PCNA protein (PMID 37615203)
- [Glyphosate co-treated with the compound co-treated with Cholesterol co-treated with Glucose co-treated with Sucrose co-treated with Fructose] results in decreased expression of PCNA protein (PMID 37615203)
- [the compound co-treated with Cholesterol co-treated with Glucose co-treated with Sucrose co-treated with Fructose] results in decreased expression of PCNA protein (PMID 37615203)
- [the compound co-treated with Cholesterol, Dietary co-treated with Dietary Sucrose co-treated with Fructose co-treated with Glucose co-treated with 2,4-Dichlorophenoxyacetic Acid] results in decreased expression of PCSK2 mRNA (PMID 37567420)
- [the compound co-treated with Cholesterol, Dietary co-treated with Dietary Sucrose co-treated with Fructose co-treated with Glucose co-treated with Herbicides] results in increased expression of PCSK9 mRNA (PMID 37567420)
- [the compound co-treated with Cholesterol, Dietary co-treated with Dietary Sucrose co-treated with Fructose co-treated with Glucose] results in decreased expression of PDE11A mRNA (PMID 37567420)
- [the compound co-treated with Cholesterol, Dietary co-treated with Dietary Sucrose co-treated with Fructose co-treated with Glucose] results in decreased expression of PDK4 mRNA (PMID 37567420)
- [the compound co-treated with Cholesterol, Dietary co-treated with Dietary Sucrose co-treated with Fructose co-treated with Glucose] results in increased expression of PEG10 mRNA (PMID 37567420)
- [the compound co-treated with Cholesterol, Dietary co-treated with Dietary Sucrose co-treated with Fructose co-treated with Glucose co-treated with 2,4-Dichlorophenoxyacetic Acid] results in increased expression of PENK mRNA (PMID 37567420)
- [the compound co-treated with Cholesterol, Dietary co-treated with Dietary Sucrose co-treated with Fructose co-treated with Glucose] results in decreased expression of PENK mRNA (PMID 37567420)
- [the compound co-treated with Cholesterol, Dietary co-treated with Dietary Sucrose co-treated with Fructose co-treated with Glucose co-treated with 2,4-Dichlorophenoxyacetic Acid] results in decreased expression of PER3 mRNA (PMID 37567420)
- [the compound co-treated with Cholesterol, Dietary co-treated with Dietary Sucrose co-treated with Fructose co-treated with Glucose co-treated with Herbicides] results in increased expression of PHF11 mRNA (PMID 37567420)
- [the compound co-treated with Cholesterol, Dietary co-treated with Dietary Sucrose co-treated with Fructose co-treated with Glucose co-treated with Glyphosate] results in increased expression of PHF11A mRNA (PMID 37567420)
- [the compound co-treated with Cholesterol, Dietary co-treated with Dietary Sucrose co-treated with Fructose co-treated with Glucose co-treated with Glyphosate] results in increased expression of PHF11B mRNA (PMID 37567420)
- [the compound co-treated with Cholesterol, Dietary co-treated with Dietary Sucrose co-treated with Fructose co-treated with Glucose] results in decreased expression of PHF19 mRNA (PMID 37567420)
- [the compound co-treated with Cholesterol, Dietary co-treated with Dietary Sucrose co-treated with Fructose co-treated with Glucose co-treated with 2,4-Dichlorophenoxyacetic Acid] results in increased expression of PHGDH mRNA (PMID 37567420)
- [the compound co-treated with Cholesterol, Dietary co-treated with Dietary Sucrose co-treated with Fructose co-treated with Glucose] results in decreased expression of PHXR4 mRNA (PMID 37567420)
- [the compound co-treated with Cholesterol, Dietary co-treated with Dietary Sucrose co-treated with Fructose co-treated with Glucose] results in increased expression of PI16 mRNA (PMID 37567420)
- [the compound co-treated with Cholesterol, Dietary co-treated with Dietary Sucrose co-treated with Fructose co-treated with Glucose] results in increased expression of PIANP mRNA (PMID 37567420)
- [the compound co-treated with Cholesterol, Dietary co-treated with Dietary Sucrose co-treated with Fructose co-treated with Glucose co-treated with 2,4-Dichlorophenoxyacetic Acid] results in increased expression of PILRB2 mRNA (PMID 37567420)
- [the compound co-treated with Cholesterol, Dietary co-treated with Dietary Sucrose co-treated with Fructose co-treated with Glucose co-treated with Glyphosate] results in increased expression of PIMREG mRNA (PMID 37567420)
- [the compound co-treated with Cholesterol, Dietary co-treated with Dietary Sucrose co-treated with Fructose co-treated with Glucose co-treated with Herbicides] results in increased expression of PIN4-PS mRNA (PMID 37567420)
- [the compound co-treated with Cholesterol, Dietary co-treated with Dietary Sucrose co-treated with Fructose co-treated with Glucose] results in decreased expression of PJVK mRNA (PMID 37567420)
- [the compound co-treated with Cholesterol co-treated with Sucrose co-treated with Atrazine] results in increased expression of PKLR mRNA (PMID 24440342)
- [the compound co-treated with Cholesterol co-treated with Sucrose co-treated with cypermethrin] results in increased expression of PKLR mRNA (PMID 24440342)
- [the compound co-treated with Cholesterol co-treated with Sucrose co-treated with Ethinyl Estradiol] results in increased expression of PKLR mRNA (PMID 24440342)
- [the compound co-treated with Cholesterol, Dietary co-treated with Dietary Sucrose co-treated with Fructose co-treated with Glucose] results in increased expression of PLA2G12B mRNA (PMID 37567420)
- [the compound co-treated with Cholesterol, Dietary co-treated with Dietary Sucrose co-treated with Fructose co-treated with Glucose co-treated with Herbicides] results in increased expression of PLATR7 mRNA (PMID 37567420)
- [the compound co-treated with Cholesterol, Dietary co-treated with Dietary Sucrose co-treated with Fructose co-treated with Glucose] results in decreased expression of PLG mRNA (PMID 37567420)
- [the compound co-treated with Cholesterol, Dietary co-treated with Dietary Sucrose co-treated with Fructose co-treated with Glucose] results in increased expression of PLIN1 mRNA (PMID 37567420)
- [the compound co-treated with Cholesterol, Dietary co-treated with Dietary Sucrose co-treated with Fructose co-treated with Glucose co-treated with 2,4-Dichlorophenoxyacetic Acid] results in increased expression of PLXDC1 mRNA (PMID 37567420)
- [the compound co-treated with Cholesterol, Dietary co-treated with Dietary Sucrose co-treated with Fructose co-treated with Glucose co-treated with Glyphosate] results in increased expression of PLXNA4OS1 mRNA (PMID 37567420)
- [the compound co-treated with Cholesterol, Dietary co-treated with Dietary Sucrose co-treated with Fructose co-treated with Glucose co-treated with 2,4-Dichlorophenoxyacetic Acid] results in decreased expression of PNPLA3 mRNA (PMID 37567420)
- [the compound co-treated with Cholesterol, Dietary co-treated with Dietary Sucrose co-treated with Fructose co-treated with Glucose co-treated with Glyphosate] results in increased expression of POPDC3 mRNA (PMID 37567420)
- [the compound co-treated with Cholesterol, Dietary co-treated with Dietary Sucrose co-treated with Fructose co-treated with Glucose] results in decreased expression of POU4F1 mRNA (PMID 37567420)
- Atrazine promotes the reaction [[the compound co-treated with Cholesterol co-treated with Sucrose] results in increased expression of PPARA mRNA] (PMID 24440342)
- cypermethrin promotes the reaction [[the compound co-treated with Cholesterol co-treated with Sucrose] results in increased expression of PPARA mRNA] (PMID 24440342)
- Ethinyl Estradiol promotes the reaction [[the compound co-treated with Cholesterol co-treated with Sucrose] results in increased expression of PPARA mRNA] (PMID 24440342)
- [the compound co-treated with Cholesterol co-treated with Sucrose] results in increased expression of PPARA mRNA (PMID 24440342)
- Atrazine promotes the reaction [[the compound co-treated with Cholesterol co-treated with Sucrose] results in increased expression of PPARG mRNA] (PMID 24440342)
- [the compound co-treated with Cholesterol co-treated with Sucrose] results in increased expression of PPARG mRNA (PMID 24440342)
- [the compound co-treated with Cholesterol, Dietary co-treated with Dietary Sucrose co-treated with Fructose co-treated with Glucose co-treated with Herbicides] results in decreased expression of PRLR mRNA (PMID 37567420)
- [the compound co-treated with Cholesterol, Dietary co-treated with Dietary Sucrose co-treated with Fructose co-treated with Glucose co-treated with 2,4-Dichlorophenoxyacetic Acid] results in increased expression of PROK1 mRNA (PMID 37567420)
- [the compound co-treated with Cholesterol, Dietary co-treated with Dietary Sucrose co-treated with Fructose co-treated with Glucose] results in decreased expression of PROK1 mRNA (PMID 37567420)
- [the compound co-treated with Cholesterol, Dietary co-treated with Dietary Sucrose co-treated with Fructose co-treated with Glucose] results in increased expression of PRR11 mRNA (PMID 37567420)
- [the compound co-treated with Cholesterol, Dietary co-treated with Dietary Sucrose co-treated with Fructose co-treated with Glucose] results in increased expression of PRR32 mRNA (PMID 37567420)
- [the compound co-treated with Cholesterol, Dietary co-treated with Dietary Sucrose co-treated with Fructose co-treated with Glucose co-treated with 2,4-Dichlorophenoxyacetic Acid] results in increased expression of PRR33 mRNA (PMID 37567420)
- [the compound co-treated with Cholesterol, Dietary co-treated with Dietary Sucrose co-treated with Fructose co-treated with Glucose] results in decreased expression of PRRG4 mRNA (PMID 37567420)
- [the compound co-treated with Cholesterol, Dietary co-treated with Dietary Sucrose co-treated with Fructose co-treated with Glucose] results in decreased expression of PRRT3 mRNA (PMID 37567420)
- [the compound co-treated with Cholesterol, Dietary co-treated with Dietary Sucrose co-treated with Fructose co-treated with Glucose] results in increased expression of PRSS30 mRNA (PMID 37567420)
- [the compound co-treated with Cholesterol, Dietary co-treated with Dietary Sucrose co-treated with Fructose co-treated with Glucose co-treated with Herbicides] results in decreased expression of PRTN3 mRNA (PMID 37567420)
- [the compound co-treated with Cholesterol, Dietary co-treated with Dietary Sucrose co-treated with Fructose co-treated with Glucose] results in increased expression of PSD2 mRNA (PMID 37567420)
- [the compound co-treated with Cholesterol, Dietary co-treated with Dietary Sucrose co-treated with Fructose co-treated with Glucose co-treated with Glyphosate] results in increased expression of PSMB10 mRNA (PMID 37567420)
- [the compound co-treated with Cholesterol, Dietary co-treated with Dietary Sucrose co-treated with Fructose co-treated with Glucose co-treated with Glyphosate] results in increased expression of PSMB8 mRNA (PMID 37567420)
- [the compound co-treated with Cholesterol, Dietary co-treated with Dietary Sucrose co-treated with Fructose co-treated with Glucose co-treated with Herbicides] results in decreased expression of PSORS1C2 mRNA (PMID 37567420)
- [the compound co-treated with Cholesterol, Dietary co-treated with Dietary Sucrose co-treated with Fructose co-treated with Glucose co-treated with Glyphosate] results in increased expression of PTAFR mRNA (PMID 37567420)
- [Ethanol co-treated with High Fructose Corn Syrup co-treated with the compound] results in increased expression of PTGS2 protein (PMID 37054933)
- [the compound co-treated with Ethanol co-treated with High Fructose Corn Syrup] results in increased expression of PTGS2 protein (PMID 37023972)
- m-trifluoromethyl-diphenyl diselenide inhibits the reaction [[Ethanol co-treated with High Fructose Corn Syrup co-treated with the compound] results in increased expression of PTGS2 protein] (PMID 37054933)
- m-trifluoromethyl-diphenyl diselenide inhibits the reaction [[the compound co-treated with Ethanol co-treated with High Fructose Corn Syrup] results in increased expression of PTGS2 protein] (PMID 37023972)
- [the compound co-treated with Cholesterol, Dietary co-treated with Dietary Sucrose co-treated with Fructose co-treated with Glucose co-treated with Glyphosate] results in increased expression of PTPN7 mRNA (PMID 37567420)
- [the compound co-treated with Cholesterol, Dietary co-treated with Dietary Sucrose co-treated with Fructose co-treated with Glucose co-treated with Herbicides] results in increased expression of PTPRH mRNA (PMID 37567420)
- [the compound co-treated with Cholesterol, Dietary co-treated with Dietary Sucrose co-treated with Fructose co-treated with Glucose co-treated with Herbicides] results in increased expression of PZP mRNA (PMID 37567420)
- [the compound co-treated with Cholesterol, Dietary co-treated with Dietary Sucrose co-treated with Fructose co-treated with Glucose co-treated with 2,4-Dichlorophenoxyacetic Acid] results in decreased expression of R3HDML mRNA (PMID 37567420)
- [the compound co-treated with Cholesterol, Dietary co-treated with Dietary Sucrose co-treated with Fructose co-treated with Glucose co-treated with Herbicides] results in increased expression of RAB42 mRNA (PMID 37567420)
- [the compound co-treated with Cholesterol, Dietary co-treated with Dietary Sucrose co-treated with Fructose co-treated with Glucose co-treated with Glyphosate] results in increased expression of RAD51B mRNA (PMID 37567420)
- [the compound co-treated with Cholesterol, Dietary co-treated with Dietary Sucrose co-treated with Fructose co-treated with Glucose] results in decreased expression of RANBP17 mRNA (PMID 37567420)

Compound: lard (MeSH C029310)
